NDUFA8 (Homo sapiens): relations recorded in Comparative Toxicogenomics Database
This database curates links between chemicals and genes. Its gene-to-gene pairs are inferred by rule, often only because both genes are linked to the same chemical, so the cited papers may not show a direct effect.

NDUFA8 has its state changed by AQP7 [PMID 11972053, 32406909]; AQP9 [PMID 11972053, 19341753, 32406909]; AS3MT [PMID 28537708, 32406909]; CTSL [PMID 23968587, 32406909]; GSTO1 [PMID 16930657, 32406909]; PNP [PMID 12928150, 19248796, 32406909]; SLCO1B1 [PMID 16479312, 32406909].
NDUFA8 is affected by 2,3,7,8-tetrachlorodibenzodioxine [PMID 21215274, 21354282, 23152189, 32109520]; 4-hydroxyphenyl retinamide [PMID 16570282]; CGP 52608 [PMID 28238834]; Lactic Acid [PMID 30851411]; aristolochic acid A [PMID 33212167]; arsenite(3-) [PMID 32406909]; atrazine [PMID 22378314]; benzo[e]pyrene [PMID 30157460]; bisphenol A [PMID 32145629, 33376534, 37567409]; cadmium atom [PMID 35301059]; chloropicrin [PMID 26352163]; copper(II) sulfate [PMID 19549813]; cyclosporin A [PMID 20106945, 25562108]; dicrotophos [PMID 28302478]; doxorubicin [PMID 29803840]; ivermectin [PMID 32959892]; lipopolysaccharide [PMID 31059760]; methapyrilene [PMID 30157460]; nickel atom [PMID 23195993]; niclosamide [PMID 22576131]; paracetamol [PMID 17562736, 22230336, 25704631, 31059760]; sodium arsenite [PMID 34032870]; sunitinib [PMID 31533062]; valproic acid [PMID 25979313, 29154799].
NDUFA8 is in a complex with G3BP1; RORA.